G(M3) Ganglioside
Homo sapiens, Comparative Toxicogenomics Database, MeSH D005679

Effects on cell and tissue processes:
- Desipramine inhibits the reaction [G(M3) Ganglioside results in increased apoptotic process], in Dendritic Cells (PMID 19240275)
- G(M3) Ganglioside results in increased apoptotic process, in Dendritic Cells (PMID 19240275)
- [oleyl 2-acetamido-2-deoxy-1-thioglucopyranoside results in decreased cell population proliferation] which results in decreased abundance of G(M3) Ganglioside, in Lung, Epithelial Cells, Cell Line, Tumor (PMID 21866909)
- [3,3'-dichlorobiphenyl affects ganglioside metabolic process] which results in decreased abundance of G(M3) Ganglioside, in Neurons, Cell Line, Tumor (PMID 34627992)
